# (R,S)-PHPNECA
Type: synthetic organic

Targets:
1. A1 receptor [ADORA1] (agonist, full agonist; pKi 8.6; human; PMID 12109910)
2. A2A receptor [ADORA2A] (agonist, full agonist; pKi 8.5; human; PMID 12109910)
3. A3 receptor [ADORA3] (agonist, full agonist; pKi 9.4; human; PMID 12109910)